MNXR185180: ipsdienol synthase

Reaction: beta-myrcene (MNXM2022) + Reduced flavin (MNXM728242) + O2 (MNXM735438) = (4R)-ipsdienol (MNXM30116) + Flavin (MNXM729101) + H2O (WATER)
Not balanced or not checked.
Compounds:
- beta-myrcene (MNXM2022; chebi:17221), C10H16, charge 0, SMILES C=CC(=C)CCC=C(C)C
- Reduced flavin (MNXM728242; seedM:cpd21035), C12H11N4O2*, charge 0, SMILES [*]N1C2=CC(C)=C(C)C=C2NC2C(=O)NC(=O)N=C21
- O2 (MNXM735438; chebi:15379), O2, charge 0, SMILES O=O
- (4R)-ipsdienol (MNXM30116; chebi:84970), C10H16O, charge 0, SMILES C=CC(=C)C[C@@H](O)C=C(C)C
- Flavin (MNXM729101; seedM:cpd11630), C12H9N4O2*, charge 0, SMILES [*]N1C2=CC(C)=C(C)C=C2N=C2C(=O)NC(=O)N=C21
- H2O (WATER; mnx:WATER), H2O, charge 0, SMILES [H]O[H]
EC numbers: 1.14.14.31 (ipsdienol synthase)

The same reaction in each source database:
- ModelSEED rxn43481: O2 + Myrcene + Reduced flavin = H2O + H+ + Flavin + (+)-ipsdienol
